PLOD1: innate immunity interactions
Curated in InnateDB. Organism: Homo sapiens.

- ISG15 interacts with PLOD1 (physical association). affinity chromatography technology, PMID 16009940; unspecified method, epithelial cell, cervical cancer cell line, PMID 16009940